Curated chemical-gene interactions, Comparative Toxicogenomics Database (part 5 of 28)
Organism: Homo sapiens

- SB 203580 inhibits the reaction [[the compound Chloride results in increased abundance of the compound] which results in increased secretion of CCL2 protein] (PMID 33075233)
- U 0126 inhibits the reaction [[the compound Chloride results in increased abundance of the compound] which results in increased secretion of CCL2 protein] (PMID 33075233)
- [the compound Chloride results in increased abundance of the compound] which results in increased secretion of CCL20 protein (PMID 27801555)
- [the compound Chloride results in increased abundance of the compound] which results in decreased expression of CCL23 mRNA (PMID 35301059)
- [the compound Chloride results in increased abundance of the compound] which results in decreased expression of CCL28 mRNA (PMID 29741670)
- [the compound Chloride results in increased abundance of the compound] which results in decreased expression of CCL5 mRNA (PMID 35301059)
- the compound inhibits the reaction [Lipopolysaccharides results in increased expression of CCL5 mRNA] (PMID 27496894)
- [the compound Chloride results in increased abundance of the compound] which results in increased expression of CCM2 mRNA (PMID 35301059)
- [the compound Chloride results in increased abundance of the compound] which results in increased expression of CCN2 mRNA (PMID 36602393)
- the compound inhibits the reaction [Glucose results in increased expression of CCN2 protein] (PMID 19369054)
- Fulvestrant inhibits the reaction [the compound results in decreased expression of CCN2 mRNA] (PMID 31646340)
- [the compound Chloride results in increased abundance of the compound] which results in decreased expression of CCN3 mRNA (PMID 29741670)
- the compound inhibits the reaction [Fulvestrant results in increased expression of CCN5 mRNA] (PMID 31646340)
- [the compound Chloride results in increased abundance of the compound] which results in increased expression of CCNB1 protein (PMID 28176351)
- GJA1 protein affects the reaction [[the compound Chloride results in increased abundance of the compound] which results in increased expression of CCNB1 protein] (PMID 28176351)
- HMGA2 protein affects the reaction [the compound results in increased expression of CCNB1 protein] (PMID 27071802)
- [the compound Chloride results in increased abundance of the compound] which results in increased expression of CCNB2 mRNA (PMID 35301059)
- the compound inhibits the reaction [Fulvestrant results in decreased expression of CCNB2 mRNA] (PMID 31646340)
- Fulvestrant inhibits the reaction [the compound results in decreased expression of CCNB2 mRNA] (PMID 31646340)
- 2-(2-amino-3-methoxyphenyl)-4H-1-benzopyran-4-one inhibits the reaction [[the compound Chloride results in increased abundance of the compound] which results in increased expression of CCND1 protein] (PMID 33818655)
- 3-methyladenine inhibits the reaction [[Lactic Acid co-treated with [the compound Chloride results in increased abundance of the compound]] results in increased expression of CCND1 protein] (PMID 36336208)
- [the compound Chloride results in increased abundance of the compound] which affects the expression of CCND1 mRNA (PMID 36671501)
- [the compound Chloride results in increased abundance of the compound] which results in increased expression of CCND1 protein (PMID 28176351, 33818655, 36336208)
- the compound promotes the reaction [ESR1 protein binds to CCND1 promoter] (PMID 24015267)
- the compound promotes the reaction [FOS protein binds to CCND1 promoter] (PMID 24015267)
- the compound promotes the reaction [JUN protein binds to CCND1 promoter] (PMID 24015267)
- Fulvestrant inhibits the reaction [the compound results in increased expression of CCND1 mRNA] (PMID 31646340)
- GJA1 protein affects the reaction [[the compound Chloride results in increased abundance of the compound] which results in increased expression of CCND1 protein] (PMID 28176351)
- HMGA2 protein affects the reaction [the compound results in increased expression of CCND1 protein] (PMID 27071802)
- [Lactic Acid co-treated with [the compound Chloride results in increased abundance of the compound]] results in increased expression of CCND1 protein (PMID 36336208)
- [Lactic Acid promotes the reaction [the compound Chloride results in increased abundance of the compound]] which results in increased expression of CCND1 protein (PMID 36336208)
- MIR6769B affects the reaction [the compound results in decreased expression of CCND1 mRNA] (PMID 34953275)
- MIR6769B affects the reaction [the compound results in decreased expression of CCND1 protein] (PMID 34953275)
- PKM protein affects the reaction [[Lactic Acid promotes the reaction [the compound Chloride results in increased abundance of the compound]] which results in increased expression of CCND1 protein] (PMID 36336208)
- 3-methyladenine inhibits the reaction [Lactic Acid promotes the reaction [[the compound Chloride results in increased abundance of the compound] which results in increased expression of CCNE1 protein]] (PMID 36336208)
- [the compound Chloride results in increased abundance of the compound] which results in increased expression of CCNE1 mRNA (PMID 35301059)
- [the compound Chloride results in increased abundance of the compound] which results in increased expression of CCNE1 protein (PMID 36336208)
- the compound promotes the reaction [CDKN1A protein binds to CDK1 protein binds to CCNE1 protein] (PMID 20839231)
- HMGA2 protein affects the reaction [the compound results in increased expression of CCNE1 protein] (PMID 27071802)
- Lactic Acid promotes the reaction [[the compound Chloride results in increased abundance of the compound] which results in increased expression of CCNE1 protein] (PMID 36336208)
- PKM protein affects the reaction [Lactic Acid promotes the reaction [[the compound Chloride results in increased abundance of the compound] which results in increased expression of CCNE1 protein]] (PMID 36336208)
- [the compound Chloride results in increased abundance of the compound] which results in decreased expression of CCNK mRNA (PMID 35301059)
- [the compound Chloride results in increased abundance of the compound] which results in decreased expression of CCNT1 mRNA (PMID 35301059)
- [the compound Chloride results in increased abundance of the compound] which results in increased expression of CCP110 mRNA (PMID 35301059)
- [the compound analog co-treated with Selenium analog co-treated with zinc sulfide analog] results in decreased expression of CCR3 mRNA (PMID 21481475)
- [the compound Chloride results in increased abundance of the compound] which results in decreased expression of CCRL2 mRNA (PMID 35301059)
- [the compound Chloride results in increased abundance of the compound] which results in increased expression of CCS mRNA (PMID 35301059)
- [the compound Chloride results in increased abundance of the compound] which results in decreased expression of CCSER2 mRNA (PMID 35301059)
- [the compound Chloride results in increased abundance of the compound] which results in increased expression of CCT7 mRNA (PMID 35301059)
- [the compound Chloride results in increased abundance of the compound] which results in increased expression of CCT8 mRNA (PMID 35301059)
- [the compound analog co-treated with Selenium analog co-treated with zinc sulfide analog] results in decreased expression of CD14 mRNA (PMID 21481475)
- [the compound co-treated with Calcitriol] results in increased expression of CD14 protein (PMID 20868229)
- U 0126 inhibits the reaction [[the compound co-treated with Calcitriol] results in increased expression of CD14 protein] (PMID 20868229)
- 2-bromopalmitate inhibits the reaction [[the compound Chloride results in increased abundance of the compound] which results in increased palmitoylation of CD151 protein] (PMID 38195004)
- [the compound Chloride results in increased abundance of the compound] which results in increased palmitoylation of CD151 protein (PMID 38195004)
- [the compound Chloride results in increased abundance of the compound] which results in increased expression of CD164 mRNA (PMID 35301059)
- [the compound Chloride results in increased abundance of the compound] which results in decreased expression of CD180 mRNA (PMID 35301059)
- [the compound Chloride results in increased abundance of the compound] which results in decreased expression of CD248 mRNA (PMID 35301059)
- 2-bromopalmitate inhibits the reaction [[the compound Chloride results in increased abundance of the compound] which results in increased palmitoylation of CD276 protein] (PMID 38195004)
- [the compound Chloride results in increased abundance of the compound] which results in increased palmitoylation of CD276 protein (PMID 38195004)
- [the compound Chloride results in increased abundance of the compound] which results in increased expression of CD2BP2 mRNA (PMID 35301059)
- [the compound Chloride results in increased abundance of the compound] which results in decreased expression of CD300E mRNA (PMID 35301059)
- [the compound Chloride results in increased abundance of the compound] which results in increased ubiquitination of CD44 protein (PMID 33040242)
- [the compound Chloride results in increased abundance of the compound] which results in decreased expression of CD52 mRNA (PMID 35301059)
- [the compound Chloride results in increased abundance of the compound] which results in decreased expression of CD53 mRNA (PMID 35301059)
- [the compound Chloride results in increased abundance of the compound] which results in increased expression of CD59 mRNA (PMID 35301059)
- [the compound Chloride results in increased abundance of the compound] which results in decreased expression of CD5L mRNA (PMID 35301059)
- 2-bromopalmitate inhibits the reaction [[the compound Chloride results in increased abundance of the compound] which results in increased palmitoylation of CD68 protein] (PMID 38195004)
- [the compound Chloride results in increased abundance of the compound] which results in increased palmitoylation of CD68 protein (PMID 38195004)
- [the compound Chloride results in increased abundance of the compound] which results in decreased expression of CD74 mRNA (PMID 36602393)
- 2-bromopalmitate inhibits the reaction [[the compound Chloride results in increased abundance of the compound] which results in increased palmitoylation of CD81 protein] (PMID 38195004)
- [the compound Chloride results in increased abundance of the compound] which results in increased expression of CD81 mRNA (PMID 35301059)
- [the compound Chloride results in increased abundance of the compound] which results in increased palmitoylation of CD81 protein (PMID 38195004)
- 2-bromopalmitate inhibits the reaction [[the compound Chloride results in increased abundance of the compound] which results in increased palmitoylation of CD9 protein] (PMID 38195004)
- [the compound Chloride results in increased abundance of the compound] which results in increased palmitoylation of CD9 protein (PMID 38195004)
- [the compound Chloride results in increased abundance of the compound] which results in decreased expression of CDC20B mRNA (PMID 35301059)
- [the compound Chloride results in increased abundance of the compound] which results in increased expression of CDC23 mRNA (PMID 35301059)
- MIR6769B affects the reaction [the compound results in decreased expression of CDC26 mRNA] (PMID 34953275)
- [the compound Chloride results in increased abundance of the compound] which results in increased expression of CDC37 mRNA (PMID 35301059)
- [the compound Chloride results in increased abundance of the compound] which results in decreased expression of CDC42EP1 mRNA (PMID 35301059)
- 2-bromopalmitate inhibits the reaction [[the compound Chloride results in increased abundance of the compound] which results in increased palmitoylation of CDC42SE2 protein] (PMID 38195004)
- [the compound Chloride results in increased abundance of the compound] which results in increased palmitoylation of CDC42SE2 protein (PMID 38195004)
- Acetylcysteine inhibits the reaction [[the compound Chloride results in increased abundance of the compound] which results in decreased expression of CDH1 protein] (PMID 34687772)
- [the compound Chloride results in increased abundance of the compound] which results in decreased expression of CDH1 protein (PMID 34687772, 36671501)
- the compound results in decreased expression of and affects the localization of CDH1 protein (PMID 32711312)
- N-(N-(3,5-difluorophenacetyl)alanyl)phenylglycine tert-butyl ester inhibits the reaction [the compound results in increased cleavage of CDH1 protein] (PMID 18791180)
- Resveratrol inhibits the reaction [the compound results in decreased expression of CDH1 protein] (PMID 34488496)
- [the compound Chloride results in increased abundance of the compound] which results in increased expression of CDH2 protein (PMID 33040242, 36671501)
- Resveratrol inhibits the reaction [the compound results in increased expression of CDH2 protein] (PMID 34488496)
- the compound results in decreased expression of and affects the localization of CDH5 protein (PMID 39799565)
- [the compound Chloride results in increased abundance of the compound] which results in decreased expression of CDH9 mRNA (PMID 35301059)
- [the compound Chloride results in increased abundance of the compound] which results in decreased expression of CDHR1 mRNA (PMID 35301059)
- [the compound Chloride results in increased abundance of the compound] which results in decreased expression of CDIN1 mRNA (PMID 35301059)
- [the compound Chloride results in increased abundance of the compound] which results in increased expression of CDK1 mRNA (PMID 35301059)
- the compound inhibits the reaction [Fulvestrant results in decreased expression of CDK1 mRNA] (PMID 31646340)
- Fulvestrant inhibits the reaction [the compound results in decreased expression of CDK1 mRNA] (PMID 31646340)
- 2-bromopalmitate inhibits the reaction [[the compound Chloride results in increased abundance of the compound] which results in increased palmitoylation of CDK12 protein] (PMID 38195004)
- [the compound Chloride results in increased abundance of the compound] which results in increased palmitoylation of CDK12 protein (PMID 38195004)
- [the compound Chloride results in increased abundance of the compound] which results in decreased expression of CDK13 mRNA (PMID 35301059)
- MIR6769B affects the reaction [the compound results in decreased expression of CDK13 mRNA] (PMID 34953275)
- [the compound Chloride results in increased abundance of the compound] which results in decreased expression of CDK15 mRNA (PMID 35301059)
- [the compound Chloride results in increased abundance of the compound] which results in decreased expression of CDK16 mRNA (PMID 35301059)
- [the compound Chloride results in increased abundance of the compound] which results in decreased expression of CDK2AP2 mRNA (PMID 35301059)
- [the compound Chloride results in increased abundance of the compound] which results in increased expression of CDK5RAP3 mRNA (PMID 35301059)
- [the compound Chloride results in increased abundance of the compound] which results in increased expression of CDKAL1 mRNA (PMID 35301059)
- 2-(2-amino-3-methoxyphenyl)-4H-1-benzopyran-4-one inhibits the reaction [the compound results in increased expression of CDKN1A protein] (PMID 14647439)
- [the compound Chloride results in increased abundance of the compound] which results in decreased expression of CDKN1A protein (PMID 28176351)
- [the compound Chloride results in increased abundance of the compound] which results in increased expression of CDKN1A mRNA (PMID 36602393)
- GJA1 protein affects the reaction [[the compound Chloride results in increased abundance of the compound] which results in decreased expression of CDKN1A protein] (PMID 28176351)
- SB 203580 inhibits the reaction [the compound results in increased expression of CDKN1A protein] (PMID 14647439)
- [the compound Chloride results in increased abundance of the compound] which results in decreased expression of CDKN1B protein (PMID 28176351)
- GJA1 protein affects the reaction [[the compound Chloride results in increased abundance of the compound] which results in decreased expression of CDKN1B protein] (PMID 28176351)
- [the compound Chloride results in increased abundance of the compound] which results in increased expression of CDKN2AIP mRNA (PMID 35301059)
- [the compound Chloride results in increased abundance of the compound] which results in decreased expression of CEACAM6 mRNA (PMID 35301059)
- [the compound Chloride results in increased abundance of the compound] which results in increased expression of CEBPA mRNA (PMID 35301059)
- [the compound Chloride results in increased abundance of the compound] which results in decreased expression of CEBPZOS mRNA (PMID 35301059)
- [the compound Chloride results in increased abundance of the compound] which results in increased expression of CEMIP2 mRNA (PMID 35301059)
- [the compound Chloride results in increased abundance of the compound] which results in decreased expression of CENATAC mRNA (PMID 35301059)
- the compound inhibits the reaction [Fulvestrant results in decreased expression of CENPA mRNA] (PMID 31646340)
- [the compound Chloride results in increased abundance of the compound] which results in increased expression of CENPO mRNA (PMID 35301059)
- [the compound Chloride results in increased abundance of the compound] which results in increased expression of CEP78 mRNA (PMID 35301059)
- [the compound Chloride results in increased abundance of the compound] which results in increased expression of CEP85L mRNA (PMID 35301059)
- [the compound Chloride results in increased abundance of the compound] which results in decreased expression of CEP95 mRNA (PMID 35301059)
- [the compound Chloride results in increased abundance of the compound] which results in increased expression of CFAP251 mRNA (PMID 35301059)
- [the compound Chloride results in increased abundance of the compound] which results in increased expression of CFAP418-AS1 mRNA (PMID 36602393)
- CFB protein binds to the compound (PMID 23896426)
- CFH protein binds to the compound (PMID 23896426)
- [the compound Chloride results in increased abundance of the compound] which results in decreased expression of CFHR1 mRNA (PMID 35301059)
- [the compound Chloride results in increased abundance of the compound] which results in decreased expression of CFI mRNA (PMID 35301059)
- CFI protein binds to the compound (PMID 23896426)
- [the compound Chloride results in increased abundance of the compound] which results in increased expression of CFL1 protein (PMID 33040242)
- alpha-Tocopherol inhibits the reaction [the compound results in decreased expression of CFTR protein] (PMID 20363832)
- [the compound results in decreased expression of CFTR protein] which results in decreased transport of Chlorides (PMID 20363832)
- [the compound Chloride results in increased abundance of the compound] inhibits the reaction [Colforsin results in increased expression of CGB3 mRNA] (PMID 35908931)
- [the compound Chloride results in increased abundance of the compound] which results in decreased expression of CGB3 mRNA (PMID 35908931)
- [the compound Chloride results in increased abundance of the compound] which results in decreased expression of CHAD mRNA (PMID 35301059)
- [the compound Chloride results in increased abundance of the compound] which results in decreased expression of CHAMP1 mRNA (PMID 35301059)
- [the compound Chloride results in increased abundance of the compound] which results in increased expression of CHCHD1 mRNA (PMID 35301059)
- [the compound Chloride results in increased abundance of the compound] which results in decreased expression of CHCT1 mRNA (PMID 35301059)
- [the compound Chloride results in increased abundance of the compound] which results in increased expression of CHFR mRNA (PMID 35301059)
- [the compound Chloride results in increased abundance of the compound] which results in increased expression of CHIC1 mRNA (PMID 35301059)
- [the compound Chloride results in increased abundance of the compound] which results in increased expression of CHKA mRNA (PMID 35301059)
- [the compound Chloride results in increased abundance of the compound] which results in increased expression of CHMP1A mRNA (PMID 35301059)
- [the compound Chloride results in increased abundance of the compound] which results in increased expression of CHMP7 mRNA (PMID 35301059)
- [the compound Chloride results in increased abundance of the compound] which results in decreased expression of CHN2 mRNA (PMID 35301059)
- [the compound Chloride results in increased abundance of the compound] which results in decreased expression of CHODL mRNA (PMID 35301059)
- [the compound Chloride results in increased abundance of the compound] which results in decreased expression of CHRAC1 mRNA (PMID 35301059)
- [the compound Chloride results in increased abundance of the compound] which results in decreased expression of CHRM4 mRNA (PMID 35301059)
- [the compound Chloride results in increased abundance of the compound] which results in decreased expression of CHST4 mRNA (PMID 35301059)
- [the compound Chloride results in increased abundance of the compound] which results in increased expression of CIAPIN1 mRNA (PMID 35301059)
- [the compound Chloride results in increased abundance of the compound] which results in decreased expression of CILK1 mRNA (PMID 35301059)
- [the compound Chloride results in increased abundance of the compound] which results in increased expression of CIRBP mRNA (PMID 35301059)
- [the compound Chloride results in increased abundance of the compound] which results in decreased expression of CIRSR mRNA (PMID 35301059)
- [the compound Chloride results in increased abundance of the compound] which results in decreased expression of CITED2 mRNA (PMID 35301059)
- [the compound Chloride results in increased abundance of the compound] which results in decreased expression of CIZ1 mRNA (PMID 35301059)
- [the compound Chloride results in increased abundance of the compound] which results in increased expression of CKMT2 mRNA (PMID 35301059)
- 2-bromopalmitate inhibits the reaction [[the compound Chloride results in increased abundance of the compound] which results in increased palmitoylation of CLCN6 protein] (PMID 38195004)
- [the compound Chloride results in increased abundance of the compound] which results in increased palmitoylation of CLCN6 protein (PMID 38195004)
- 2-bromopalmitate inhibits the reaction [[the compound Chloride results in increased abundance of the compound] which results in increased palmitoylation of CLCN7 protein] (PMID 38195004)
- [the compound Chloride results in increased abundance of the compound] which results in increased palmitoylation of CLCN7 protein (PMID 38195004)
- the compound results in decreased expression of and affects the localization of CLDN3 protein (PMID 32711312)
- [the compound Chloride results in increased abundance of the compound] which results in decreased expression of CLEC4E mRNA (PMID 35301059)
- [the compound Chloride results in increased abundance of the compound] which results in increased expression of CLIC1 protein (PMID 33040242)
- [the compound Chloride results in increased abundance of the compound] which results in decreased expression of CLIC6 mRNA (PMID 35301059)
- [the compound Chloride results in increased abundance of the compound] which results in decreased expression of CLIP3 mRNA (PMID 35301059)
- [the compound Chloride results in increased abundance of the compound] which results in increased expression of CLIP4 mRNA (PMID 35301059)
- [the compound Chloride results in increased abundance of the compound] which results in decreased expression of CLLU1 mRNA (PMID 35301059)
- [the compound Chloride results in increased abundance of the compound] which results in increased expression of CLNS1A mRNA (PMID 35301059)
- CLU protein binds to the compound (PMID 23896426)
- [the compound Chloride results in increased abundance of the compound] which results in decreased expression of CLUL1 mRNA (PMID 35301059)
- [the compound Chloride results in increased abundance of the compound] which results in increased expression of CMC4 mRNA (PMID 35301059)
- [the compound Chloride results in increased abundance of the compound] which results in decreased expression of CMIP mRNA (PMID 35301059)
- [the compound Chloride results in increased abundance of the compound] which results in increased expression of CMTM4 mRNA (PMID 35301059)
- [the compound Chloride results in increased abundance of the compound] which results in increased expression of CMTM6 mRNA (PMID 35301059)
- [the compound Chloride results in increased abundance of the compound] which results in increased expression of CNIH3 mRNA (PMID 31738976)
- [the compound Chloride results in increased abundance of the compound] which results in decreased expression of CNN1 mRNA (PMID 35301059)
- 2-bromopalmitate inhibits the reaction [[the compound Chloride results in increased abundance of the compound] which results in increased palmitoylation of CNN3 protein] (PMID 38195004)
- [the compound Chloride results in increased abundance of the compound] which results in increased palmitoylation of CNN3 protein (PMID 38195004)
- [the compound Chloride results in increased abundance of the compound] which results in decreased expression of CNOT4 mRNA (PMID 35301059)
- [the compound Chloride results in increased abundance of the compound] which results in increased expression of CNOT6L mRNA (PMID 35301059)
- 2-bromopalmitate inhibits the reaction [[the compound Chloride results in increased abundance of the compound] which results in increased palmitoylation of CNST protein] (PMID 38195004)
- [the compound Chloride results in increased abundance of the compound] which results in increased palmitoylation of CNST protein (PMID 38195004)
- the compound inhibits the reaction [CNTF protein affects the localization of STAT3 protein] (PMID 16843830)
- the compound inhibits the reaction [CNTF protein results in increased phosphorylation of MAPK1 protein] (PMID 16843830)
- the compound inhibits the reaction [CNTF protein results in increased phosphorylation of MAPK3 protein] (PMID 16843830)
- the compound inhibits the reaction [CNTF protein results in increased phosphorylation of STAT1 protein] (PMID 16843830)
- the compound inhibits the reaction [CNTF protein results in increased phosphorylation of STAT3 protein] (PMID 16843830)
- [the compound Chloride results in increased abundance of the compound] which results in decreased expression of CNTFR mRNA (PMID 35301059)
- [the compound Chloride results in increased abundance of the compound] which results in increased expression of CNTRL mRNA (PMID 35301059)
- [the compound Chloride results in increased abundance of the compound] which results in increased expression of CNTROB mRNA (PMID 35301059)
- [the compound Chloride results in increased abundance of the compound] which results in increased expression of COA3 mRNA (PMID 35301059)
- [the compound Chloride results in increased abundance of the compound] which results in decreased expression of COBLL1 mRNA (PMID 35301059)
- [the compound Chloride results in increased abundance of the compound] which results in increased expression of COG2 mRNA (PMID 35301059)
- [the compound Chloride results in increased abundance of the compound] which results in increased expression of COG4 mRNA (PMID 35301059)
- 2-bromopalmitate inhibits the reaction [[the compound Chloride results in increased abundance of the compound] which results in increased palmitoylation of COL12A1 protein] (PMID 38195004)
- [the compound Chloride results in increased abundance of the compound] which results in increased palmitoylation of COL12A1 protein (PMID 38195004)
- [the compound Chloride results in increased abundance of the compound] which results in increased expression of COL14A1 mRNA (PMID 31738976)
- 2-bromopalmitate inhibits the reaction [[the compound Chloride results in increased abundance of the compound] which results in increased expression of COL1A1 mRNA] (PMID 38195004)
- [the compound Chloride results in increased abundance of the compound] which results in increased expression of COL1A1 mRNA (PMID 38195004)
- [the compound Chloride results in increased abundance of the compound] which results in decreased expression of COL1A2 mRNA (PMID 29741670)
- [the compound Chloride results in increased abundance of the compound] which results in increased expression of COL21A1 mRNA (PMID 35301059)
- [the compound Chloride results in increased abundance of the compound] which results in increased expression of COL23A1 mRNA (PMID 31738976)
- [the compound Chloride results in increased abundance of the compound] which results in decreased expression of COL4A1 mRNA (PMID 29741670)
- [the compound Chloride results in increased abundance of the compound] which results in increased expression of COL4A1 mRNA (PMID 35301059)
- [the compound Chloride results in increased abundance of the compound] which results in decreased expression of COL4A2 mRNA (PMID 29741670)
- [the compound Chloride results in increased abundance of the compound] which results in increased expression of COL4A2 mRNA (PMID 35301059)
- [the compound Chloride results in increased abundance of the compound] which results in decreased expression of COL5A1 mRNA (PMID 29741670)
- [the compound Chloride results in increased abundance of the compound] which results in increased expression of COL5A2 mRNA (PMID 35301059)
- [the compound Chloride results in increased abundance of the compound] which results in decreased expression of COL6A1 mRNA (PMID 29741670)

Compound: Cadmium (MeSH D002104)
